TRIM25 (tripartite motif containing 25)
Homo sapiens, TRRUST v2

Content: regulatory links found by sentence-based text mining and checked by hand

Targets, direction not stated (1):
- RIGI (RNA sensor RIG-I): PMID 21292167
